# Dapagliflozin propanediol (USAN)
KEGG drug D09763
Also called: Dapagliflozin propylene glycolate hydrate (JAN); Dapagliflozin propandiol monohydrate; Forxiga (TN); Farxiga (TN)

Properties
- Formula: C21H25ClO6. C3H8O2. H2O
- Exact mass: 502.1970
- Mol weight: 502.98

Efficacy
- Antidiabetic, SGLT-2 inhibitor

Diseases
- Type 2 diabetes mellitus

Targets
- SLC5A2 (SGLT2)

Metabolism
- Enzyme: UGT1A9

Class
- Antidiabetic agent
- DG02044  Hypoglycemic agent
- DG01794  SGLT2 inhibitor
- Metabolizing enzyme substrate
- DG02924  UGT substrate
- DG03188  UGT1A9 substrate

Classification
- Anatomical Therapeutic Chemical (ATC) classification > A ALIMENTARY TRACT AND METABOLISM > A10 DRUGS USED IN DIABETES > A10B BLOOD GLUCOSE LOWERING DRUGS, EXCL. INSULINS > A10BK Sodium-glucose co-transporter 2 (SGLT2) inhibitors > A10BK01 Dapagliflozin
- USP drug classification > Blood Glucose Regulators > Antidiabetic Agents > Sodium-Glucose Co-Transporter 2 (SGLT2) Inhbitor > Dapagliflozin
- USP drug classification > Cardiovascular Agents > Sodium-Glucose Co-transporter 2 (SGLT2) Inhibitors > Dapagliflozin
- Therapeutic category of drugs in Japan > 2  Agents affecting individual organs > 21  Cardiovascular agents > 219  Miscellaneous > 2190  Miscellaneous
- Therapeutic category of drugs in Japan > 3  Agents affecting metabolism > 39  Other agents affecting metabolism > 396  Antidiabetic agents > 3969  Others
- Therapeutic category of drugs in Japan > 3  Agents affecting metabolism > 39  Other agents affecting metabolism > 399  Miscellaneous > 3999  Others
- Drug groups > Antidiabetic agent > DG02044  Hypoglycemic agent > DG01794  SGLT2 inhibitor > DG00122  Dapagliflozin
- Drug groups > Metabolizing enzyme substrate > DG02924  UGT substrate > DG03188  UGT1A9 substrate > DG00122  Dapagliflozin
- Drug classes > Antidiabetic agent > DG01794  SGLT2 inhibitor
- Drug classes > Antidiabetic agent > DG02044  Hypoglycemic agent
- Target-based classification of drugs > Transporters > Solute carrier family > SLC5 > SLC5A2 (SGLT2)
- New drug approvals in the USA [br08319.html] > New molecular entities and new therapeutic biological products
- New drug approvals in Europe [br08329.html] > European public assessment reports (EPAR) authorised medicine
- New drug approvals in Japan [br08318.html] > Drugs with new active ingredients
- New drug approvals in the USA, Europe and Japan [br08328.html] > Approval dates by FDA, EMA and PMDA
- Drug metabolizing enzymes and transporters [br08309.html] > Drug metabolizing enzymes

Comment
- Phlorizin derivative
- Therapeutic category: 2190 3969 3999
- ATC code: A10BK01
- Chemical structure group: DG00122
- Product (DG00122): D08897<JP> D09763<JP/US>
- Product (mixture): D10586<US> D10826<US>

Cross-references
- CAS: 960404-48-2
- PubChem: 124490503
- ChEBI: 85079
- LigandBox: D09763
